Urea cycle in Coccidioides immitis (strain RS) (Valley fever fungus)

Class: Nitrogen metabolism

Sub-pathway: L-ornithine and urea from L-arginine
Step 1 of 1: Arginase, gene ARG, UniProt Q1E180, EC 3.5.3.1
  L-arginine + H2O = urea + L-ornithine [RHEA:20569]
  Cofactors: Mn(2+)
  Regulation: Allosterically activated by L-arginine.
  Evidence for the pathway: by similarity
